# Vegfa
Organism: Mus musculus
Protein name: Vascular endothelial growth factor A, long form

Ligands in cell-cell communication lists:
Vtn (Vitronectin): listed by Ding 2016